Text mining of the figure suggests these Mus musculus genes: oh, H2, Sult1e1, T2

Caption: A schematic metabolic pathway of thyroid hormones. T4, thyroxine (prohormone); T4S, thyroxine sulfate (sulfoconjugated metabolite); T3, 3.3′,5-triiodothyronine (receptor active iodothyronine); rT3, 3.3′,5′-triiodothyronine (receptor inactive iodothyronine); T2, 3.3′-diiodothyronine.
Paper: Estrogen Sulfotransferase (SULT1E1): Its Molecular Regulation, Polymorphisms, and Clinical Perspectives. MyeongJin Yi, et al. J Pers Med. 2021 Mar;11(3):194. PMC8001535, F2
Pathway figure: Schematic metabolic pathway of thyroid hormones
